A drug group

This drug group is Bifemelane.
KEGG drug group DG00955

Members:
* D07528  Bifemelane (INN)
* D01793  Bifemelane hydrochloride (JAN)

Comment:
* ATC code: N06AX08
